MNXR204284: reaction in the MetaNetX namespace

Reaction: UDP (MNXM1102128) + GD1b (MNXM1563986) = UDP-alpha-D-galactose (MNXM1104754) + GD2 (MNXM1563988)
Not balanced or not checked.
Compounds:
- UDP (MNXM1102128; chebi:58223), C9H11N2O12P2, charge -3, SMILES O=C1C=CN([C@@H]2O[C@H](COP(=O)([O-])OP(=O)([O-])[O-])[C@@H](O)[C@H]2O)C(=O)N1
- GD1b (MNXM1563986; vmhM:gd1b_hs), C67H111N4O39*, charge -2, SMILES [*]C(=O)N[C@@H](CO[C@@H]1O[C@H](CO)[C@@H](O[C@@H]2O[C@H](CO)[C@H](O[C@@H]3O[C@H](CO)[C@H](O)[C@H](O[C@@H]4O[C@H](CO)[C@H](O)[C@H](O)[C@H]4O)[C@H]3NC(C)=O)[C@H](O[C@]3(C(=O)[O-])C[C@H](O)[C@@H](NC(C)=O)[C@H]([C@H](O)[C@@H](CO)O[C@]4(C(=O)[O-])C[C@H](O)[C@@H](NC(C)=O)[C@H]([C@H](O)[C@H](O)CO)O4)O3)[C@H]2O)[C@H](O)[C@H]1O)[C@H](O)/C=C/CCCCCCCCCCCCC
- UDP-alpha-D-galactose (MNXM1104754; chebi:66914), C15H22N2O17P2, charge -2, SMILES O=C1C=CN([C@@H]2O[C@H](COP(=O)([O-])OP(=O)([O-])O[C@H]3O[C@H](CO)[C@H](O)[C@H](O)[C@H]3O)[C@@H](O)[C@H]2O)C(=O)N1
- GD2 (MNXM1563988; vmhM:gd2_hs), C61H101N4O34*, charge -2, SMILES [*]C(=O)N[C@@H](CO[C@@H]1O[C@H](CO)[C@@H](O[C@@H]2O[C@H](CO)[C@H](O[C@@H]3O[C@H](CO)[C@H](O)[C@H](O)[C@H]3NC(C)=O)[C@H](O[C@]3(C(=O)[O-])C[C@H](O)[C@@H](NC(C)=O)C([C@H](O)[C@@H](CO)O[C@]4(C(=O)[O-])C[C@H](O)[C@@H](NC(C)=O)C([C@H](O)[C@H](O)CO)O4)O3)[C@H]2O)[C@H](O)[C@H]1O)[C@H](O)/C=C/CCCCCCCCCCCCC

The same reaction in each source database:
- VMH B3GALT43g: UDP-D-galactose(2-) + GD2 => h + UDP + GD1b
- VMH HMR_0843: UDP-D-galactose(2-) + GD2 => h + UDP + GD1b
